Kinase: Fgfr1 (Fibroblast growth factor receptor 1)
Species: Rattus norvegicus
Database: PhosphoSitePlus kinase-substrate dataset
Notation: residue and position, then seven residues on each side, with modifiable residues in lower case

Substrates (1):
- Fgfr1 (Fibroblast growth factor receptor 1): Y683 LSMPLDQySPSFPDT (in vitro); Y560 RDIHHIDyyKKTTNG in PK_Tyr_Ser-Thr (in vitro); Y584 EALFDRIyTHQSDVW in PK_Tyr_Ser-Thr (in vitro); Y673 ALTSNQEyLDLSMPL (in vitro); Y561 DIHHIDyyKKTTNGR in PK_Tyr_Ser-Thr (in vitro); Y637 SNCTNELyMMMRDCW in PK_Tyr_Ser-Thr (in vitro); Y608 FTLGGSPyPGVPVEE in PK_Tyr_Ser-Thr (in vitro)
